HSPA1A: innate immunity interactions
Curated in InnateDB. Organism: Homo sapiens.

BMI1 physically associates with HSPA1A (physical association; HSPA1A DNA). coimmunoprecipitation, epithelial cell, prostate gland, PMID 24457600
HSF1 physically associates with HSPA1A promoter (physical association; HSPA1A DNA). chromatin immunoprecipitation assay, epithelial cell, neuroblastoma cell line, PMID 24849358
RNF2 (RING1B) physically associates with HSPA1A (physical association; HSPA1A DNA). anti bait coimmunoprecipitation, epithelial cell, prostate gland, PMID 24457600